Cx3cr1: innate immunity interactions
Curated in InnateDB. Organism: Mus musculus.

- Cx3cr1 interacts with Runx3 (physical association; Cx3cr1 dna). chromatin immunoprecipitation array, dendritic cell, bone marrow, PMID 24204843